Vitamin D Impacts on Skeletal Muscle Dysfunction in Patients with COPD Promoting Mitochondrial Health
Vitamin D Impacts on Skeletal Muscle Dysfunction in Patients with COPD Promoting Mitochondrial Health. Cristina Russo, et al. Biomedicines. 2022 Apr;10(4):898. PMC9026965, F2

Dysfunctional or impaired mitochondria are removed from the cell via mitophagy. Defective mitochondria are loaded into the autophagosomes followed by lysosomal degradation. Mitophagy takes place by selective autophagy of mitochondria via receptor-mediated mitophagy or ubiquitin-mediated mitophagy. The mitophagy receptors participating in the selective clearance of mitochondria include BNIP3/NIX and FUDNC1 and the PINK1/Parkin pathway. The preservation of the normal mitochondrial control is one of the most important actions of vitamin D. During muscle regeneration, 1,25(OH)2D3 stimulates an increase in VDR levels in satellite cells and central myonuclei. This process subsidizes the preservation of satellite cell self-renewal capacity. VDR increases mitochondrial biogenesis and fusion signaling, and inhibiting ROS production mitigates antioxidant demand, which promotes regenerative phenotype. Abbreviations: BNIP3/NIX: BCL2 interacting-protein-3-like; FUNDC1 = FUN14 domain-containing 1; 1,25(OH)2D3 = 1,25-dihydroxyvitamin D3; MFN 1/2 = Mitofusin 1/2; Parkin = Parkinson protein 2, E3 ubiquitin protein ligase; PINK1 = PTEN-induced putative kinase protein-1; RHOT1/MIRO: Ras homolog family member T; VDR = Vitamin D receptor.

Text mining of the figure suggests these Homo sapiens genes: BNIP3, MFN1, VDR
Text mining of the figure suggests these Mus musculus genes: Bnip3, Mfn1, Vdr
